NGLY1 (N-glycanase 1)
Signalling relations curated in SPIKE. Organism: Homo sapiens.

- Interacts with: RAD23B (IP) [PMID 16713569]